D-glycero-D-manno-heptose 7-phosphate biosynthesis in Helicobacter pylori (strain HPAG1)

Class: Carbohydrate biosynthesis

Sub-pathway: D-glycero-alpha-D-manno-heptose 7-phosphate and D-glycero-beta-D-manno-heptose 7-phosphate from sedoheptulose 7-phosphate
Step 1 of 1: Phosphoheptose isomerase, gene gmhA (HPAG1_0840), UniProt Q1CT15, EC 5.3.1.28
  2 D-sedoheptulose 7-phosphate = D-glycero-alpha-D-manno-heptose 7-phosphate + D-glycero-beta-D-manno-heptose 7-phosphate [RHEA:27489]
  Cofactors: Zn(2+)
  Location: Cytoplasm
  Function: Catalyzes the isomerization of sedoheptulose 7-phosphate in D-glycero-D-manno-heptose 7-phosphate.
  Evidence for the pathway: by sequence model
